Organism: Bos taurus
Source: CORUM 5.0

Subunits:
- ACTR1A
- CAPZA1
- CAPZB
- DCTN1
- DCTN2
- DCTN3
- DCTN4
- DCTN6

Complex: Dynactin complex (DCTN1, DCTN2, DCTN3, DCTN4, DCTN6, CAPZA1, CAPZB, ACTR1A)